Relations of Homo sapiens CROT in Comparative Toxicogenomics Database, through Pathway Commons
Pathway Commons computed the links between genes from records about chemicals. Many just mean that two genes share a chemical or a treatment in the cited papers.

CROT has its expression controlled by NOG [PMID 27188386].
CROT is affected by (-)-epigallocatechin 3-gallate [PMID 22079256]; 17beta-estradiol [PMID 19619570]; 17beta-hydroxy-5alpha-androstan-3-one [PMID 29581250]; 2,2',4,4'-Tetrabromodiphenyl ether [PMID 19095052]; 2,3,7,8-tetrachlorodibenzodioxine [PMID 19619570, 33387578]; 2,4,6-tribromophenol [PMID 31675489]; 2,4-dibromophenyl 2,4,6-tribromophenyl ether [PMID 31675489]; Arsenic [PMID 21291286]; CGP 52608 [PMID 28238834]; Gold [PMID 36057382]; Lactic Acid [PMID 30851411]; N(alpha)-methyl-L-tryptophan [PMID 31054353]; Resveratrol [PMID 23557933]; S-(1,2-dichlorovinyl)-L-cysteine [PMID 35811015]; aflatoxin B1 [PMID 22100608, 27153756]; amiodarone [PMID 27089845]; atrazine [PMID 22378314, 31315571]; benzo[a]pyrene [PMID 27901495]; bisphenol A [PMID 28505145, 31601247, 31675489]; cannabidiol [PMID 33244087]; cisplatin [PMID 27392435]; cyclosporin A [PMID 20106945, 23830897, 25562108, 27089845]; decabromodiphenyl ether [PMID 31675489]; deoxycholic acid [PMID 27089845]; dorsomorphin [PMID 27188386].
CROT is affected by entinostat [PMID 27188386]; ethyl methanesulfonate [PMID 23649840]; formaldehyde [PMID 23649840]; glycidyl methacrylate [PMID 36641056]; ivermectin [PMID 32959892]; lipopolysaccharide [PMID 35811015]; methyl methanesulfonate [PMID 23649840]; methylmercury chloride [PMID 28001369]; niclosamide [PMID 36318118]; perfluorononanoic acid [PMID 32588087]; perfluorooctanoic acid [PMID 16221955, 17681415, 19162173, 23626681, 23978341, 28511854]; permethrin [PMID 37047231]; phenylmercury acetate [PMID 26272509, 27188386]; potassium chromate [PMID 22079256]; potassium dichromate [PMID 23718831]; rotenone [PMID 29955902]; trichostatin A [PMID 24935251, 26272509, 27188386]; tris(2-butoxyethyl) phosphate [PMID 29024780]; valproic acid [PMID 17963808, 23179753, 24935251, 25979313, 27188386, 29154799 and 1 more]; vorinostat [PMID 27188386].
CROT is in a complex with RORA.